# Frizzled-8 (gene FZD8, UniProt Q9H461, HMDBP07704, locus 10p11.21); also called Fz-8, hFz8

Organism: Homo sapiens
Location: Membrane; Golgi apparatus; Multi-pass membrane protein
General function: Involved in cell surface receptor linked signaling pathway
Specific function: Receptor for Wnt proteins. Component of the Wnt-Fzd- LRP5-LRP6 complex that triggers beta-catenin signaling through inducing aggregation of receptor-ligand complexes into ribosome- sized signalsomes. The beta-catenin canonical signaling pathway leads to the activation of disheveled proteins, inhibition of GSK- 3 kinase, nuclear accumulation of beta-catenin and activation of Wnt target genes. A second signaling pathway involving PKC and calcium fluxes has been seen for some family members, but it is not yet clear if it represents a distinct pathway or if it can be integrated in the canonical pathway, as PKC seems to be required for Wnt-mediated inactivation of GSK-3 kinase. Both pathways seem to involve interactions with G-proteins. May be involved in transduction and intercellular transmission of polarity information during tissue morphogenesis and/or in differentiated tissues
Domains: Fz (PF01392), Frizzled (PF01534)

## Associated metabolites
Calcium

## Gene Ontology
Component: cell part; membrane
Function: molecular transducer activity; signal transducer activity; receptor activity; transmembrane receptor activity
Process: signaling; signaling pathway; cell surface receptor linked signaling pathway

## References
PMID 15164054, PMID 11295046, PMID 11448771